RHEA:63284: (5Z,8Z,11Z,14Z)-eicosatetraenoate + O2 = 8-hydroperoxy-(5Z,9E,11Z,14Z)-eicosatetraenoate

Participants:
- (5Z,8Z,11Z,14Z)-eicosatetraenoate [arachidonate]: CHEBI:32395; formula C20H31O2, charge -1; SMILES CCCCC/C=C\C/C=C\C/C=C\C/C=C\CCCC(=O)[O-]
- O2 [dioxygen]: CHEBI:15379; formula O2, charge 0; SMILES O=O
- 8-hydroperoxy-(5Z,9E,11Z,14Z)-eicosatetraenoate [8-HPETE(1−)]: CHEBI:146288; formula C20H31O4, charge -1; SMILES CCCCC/C=C\C/C=C\C=C\C(C/C=C\CCCC(=O)[O-])OO
Reaction SMILES (left to right): CCCCC/C=C\C/C=C\C/C=C\C/C=C\CCCC(=O)[O-].O=O>>CCCCC/C=C\C/C=C\C=C\C(C/C=C\CCCC(=O)[O-])OO
Status: approved, chemically balanced.
General form of 2 reaction(s):
- (5Z,8Z,11Z,14Z)-eicosatetraenoate + O2 = (8R)-hydroperoxy-(5Z,9E,11Z,14Z)-eicosatetraenoate (RHEA:14985)
- (5Z,8Z,11Z,14Z)-eicosatetraenoate + O2 = (8S)-hydroperoxy-(5Z,9E,11Z,14Z)-eicosatetraenoate (RHEA:38675)

Literature: PMID:27435673
